Pathway figure: Quercetin therapeutic targets for Alzheimer disease and type 2 diabetes mellitus
Paper: Mechanism of quercetin therapeutic targets for Alzheimer disease and type 2 diabetes mellitus. Guoxiu Zu, et al. Sci Rep. 2021;11:22959. PMC8617296, F9
Possible Homo sapiens genes, matched automatically to the figure's text: VEGFA, TNF, EGFR, JUN, ELK1, MAPK3
Possible Mus musculus genes, matched automatically to the figure's text: Vegfa, Tnf, Egfr, ras, Jun, Mapk3

Caption: Components of MAPK signaling pathway influenced by quercetin.
